Organism: Homo sapiens
EC: 1.14.16.5
Specific function: Glyceryl-ether monooxygenase that cleaves the O-alkyl bond of ether lipids. Ether lipids are essential components of brain membranes.

Reactions:
1-alkyl-sn-glycerol + Sapropterin + Oxygen = 1-O-alkyl-sn-glycerol + Dihydrobiopterin + Water (experimental data)

Associated metabolites:
Oxygen; Dihydrobiopterin; Water

Gene Ontology:
Biological process: ether lipid metabolic process; membrane lipid metabolic process; fatty acid biosynthetic process
Cellular component: endoplasmic reticulum membrane; endoplasmic reticulum; integral to membrane
Molecular function: glyceryl-ether monooxygenase activity; iron ion binding

Protein: Alkylglycerol monooxygenase (gene AGMO, UniProt Q6ZNB7, HMDBP11613, locus 7p21.2); also called Transmembrane protein 195